*Nicotinate and Nicotinamide Metabolism in Trypanosoma cruzi Dm28c
Subsystem of iIS312_Trypomastigote, a genome-scale metabolic model of Trypanosoma cruzi Dm28c. It holds 2 reactions and 2 genes.

- ATP C10H12N5O13P3 + NAD+ -> ADP C10H12N5O10P2 + H+ + NADP+ in the cytosol. NAD kinase (EC 2.7.1.23), encoded by TCDM_01819. Rhea 18631, 18632; KEGG R00104; MetaNetX MNXR101882. Closed in the default model.
- H+ + Nicotinate + 5-Phospho-alpha-D-ribose 1-diphosphate <-> Nicotinate D-ribonucleotide + Diphosphate in the cytosol. NAPRTase (rev) (EC 2.4.2.11), encoded by TCDM_04910. Rhea 13394, 13393; MetaNetX MNXR101910.

Genes: TCDM_01819, TCDM_04910